A KEGG ortholog group

Functional classification:
* KEGG Orthology (KO) > Brite Hierarchies > Protein families: signaling and cellular processes > Glycosaminoglycan binding proteins
* Glycosaminoglycan binding proteins > Hyaluronan > Extracellular matrix or blood plasma proteins

This ortholog is hyaluronan and proteoglycan link protein 4.
KEGG ortholog K06853
Symbol: HAPLN4

Genes in model organisms:
* Homo sapiens (human): HAPLN4
* Mus musculus (house mouse): Hapln4
* Rattus norvegicus (rat): Hapln4
* Danio rerio (zebrafish): hapln4

References:
* Spicer AP et al. A hyaluronan binding link protein gene family whose members are physically linked adjacent to chondroitin sulfate proteoglycan core protein genes: the missing links. J Biol Chem 278:21083-91 (2003) doi:10.1074/jbc.M213100200
